# Pelargonidin 3-O-(6-caffeoyl-beta-D-glucoside) 5-O-beta-D-glucoside
KEGG compound C12640
Also called: Bisdemalonylsalvianin

Properties
  Formula: C36H37O18
  Exact mass: 757.1980
  Mol weight: 757.67

Reactions
  Pelargonidin 3-O-glucoside <=> Pelargonidin 3-O-(6-caffeoyl-beta-D-glucoside) 5-O-beta-D-glucoside (R06798)
  Pelargonidin 3-O-(6-caffeoyl-beta-D-glucoside) 5-O-beta-D-glucoside + Malonyl-CoA <=> 4'''-Demalonylsalvianin + CoA (R06799, EC 2.3.1.172)
  Pelargonidin 3-O-(6-caffeoyl-beta-D-glucoside) + UDP-glucose <=> Pelargonidin 3-O-(6-caffeoyl-beta-D-glucoside) 5-O-beta-D-glucoside + UDP (R07875, EC 2.4.1.-)
  Pelargonin + Caffeoyl-CoA <=> Pelargonidin 3-O-(6-caffeoyl-beta-D-glucoside) 5-O-beta-D-glucoside + CoA (R07876, EC 2.3.1.215)

Pathways
  Anthocyanin biosynthesis (map00942)
  Biosynthesis of secondary metabolites (map01110)

Classification
  Lipids > PK  Polyketides > PK12 Flavonoids > PK1201 Anthocyanidins
  Phytochemical compounds > Flavonoids > Flavonoids > Anthocyanidins and anthocyanins
  Glycosides > O-glycosides > Anthocyanin glycosides > Glycosylated pelargonidin

Cross-references
  CAS: 168753-26-2
  PubChem: 583030
  ChEBI: 31966
  LIPIDMAPS: LMPK12010042
  KNApSAcK: C00006767
  J-GLOBAL: J499.043I
